CLK1: pathway-derived functional interactions
Reactome functional interaction network. Organism: Homo sapiens.

CLK1 is acted on by [expression control] TP53.